The Cytomegalovirus (Human Herpesvirus 5) Glycoprotein gO (gO) Family (TC 1.G.22)
============================================================

Transporter Classification Database family. Class 1: Channels/Pores; subclass 1.G: Viral Fusion Pores. 2 transport systems.

1.G.22.1.1  The gO or gL glycoprotein fusogen of 278 aas and 3 TMSs, 1 N-terminal and 2 near the C-terminus (Feng and Jia 2016). The heterodimer glycoprotein H (742 aas; 2 TMSs, N- and C-terminal)-glycoprotein L is required for the fusion of viral and plasma membranes leading to virus entry into the host cell. Membrane fusion is mediated by the fusion machinery composed at least of gB (907 aas; 3 TMSs, 1 N-terminal and 2 near the C-terminus; similar to gB of 1.G.10.1.1) and the heterodimer gH/gL.
Example: gO of Human cytomegalovirus (strain Merlin) (HHV-5) (Human herpesvirus 5)
Substrates: molecule
Proteins: gL (F5HCH8) - Envelope glycoprotein L - Human cytomegalovirus (strain Merlin) (HHV-5) (Human herpesvirus 5) - 3 TMS; gH (Q6SW67) - Envelope glycoprotein H - Human cytomegalovirus (strain Merlin) (HHV-5) (Human herpesvirus 5) - 2 TMS - Virion membrane / Single-pass type I membrane protein; gB (F5HB53) - Envelope glycoprotein B - Human cytomegalovirus (strain Merlin) (HHV-5) (Human herpesvirus 5) - 2 TMS
Structures: 5VOB, 5VOC, 5VOD

1.G.22.1.2  Rhesus cytomegalovirus glycoprotein B of 854 aas and 3 TMSs, 1 N-terminal and 2 near the C-terminus of the protein. GpB is an envelope glycoprotein that forms spikes at the surface of virion envelope. It is essential for the initial attachment to heparan sulfate moieties of the host cell surface proteoglycans and is involved in fusion of viral and cellular membranes leading to virus entry into the host cell. Following initial binding to its host receptors, membrane fusion is mediated by the fusion machinery composed at least of gB and the heterodimer gH/gL. It may be involved in the fusion between the virion envelope and the outer nuclear membrane during virion egress (Yue et al. 2003).
Example: Gp3 of Rhesus cytomegalovirus
Protein: gB (P89053) - Envelope glycoprotein B - Rhesus cytomegalovirus (strain 68-1) (RhCMV) - 2 TMS - Virion membrane / Single-pass type I membrane protein